A human gene variant entry

## Variations
- mutations; OmimVar: 608750

## Networks
- N-Glycan biosynthesis (nt06015)

## Diseases
- Congenital disorders of glycosylation type I (H00118)

Name of this variant: ALG3 deficiency
KEGG variant 10195v1, Homo sapiens
Type: Loss of function
Gene: ALG3  dol-P-Man:Man(5)GlcNAc(2)-PP-Dol alpha-1,3-mannosyltransferase isoform a

## References
- Denecke J et al. An activated 5' cryptic splice site in the human ALG3 gene generates a premature termination codon insensitive to nonsense-mediated mRNA decay in a new case of congenital disorder of glycosylation type Id (CDG-Id). Hum Mutat 23:477-86 (2004) doi:10.1002/humu.20026
